MNXR157166: Exchange of TrpAspAsp

Reaction: Tryptophanyl-Aspartyl-Aspartate [side 1] = Tryptophanyl-Aspartyl-Aspartate [side 2]
Mass and charge balanced. Transport between compartments.
Compounds:
- Tryptophanyl-Aspartyl-Aspartate (MNXM744927; biggM:trpaspasp), C19H20N4O8, charge -2, SMILES N[C@H](CC1=CNC2=C1C=CC=C2)C(=O)N[C@@H](CC(=O)[O-])C(=O)N[C@H](CC(=O)[O-])C(=O)O

The same reaction in each source database:
- BiGG EX_trpaspasp_e (Exchange of TrpAspAsp): Tryptophanyl-Aspartyl-Aspartate [model boundary] = Tryptophanyl-Aspartyl-Aspartate [extracellular]
